MiRNA-146a—A Key Player in Immunity and Diseases
MiRNA-146a—A Key Player in Immunity and Diseases. Irina Gilyazova, et al. Int J Mol Sci. 2023 Aug;24(16). PMC10454149, F3

miRNA-146a targets involved in NF-kB signalling pathway

Automatic matches of the figure's words to Homo sapiens gene names (unchecked): REL, NFKBIA, MAP3K8, HDAC1, RELB, NFKB1, EP300, CHUK, IKBKB, RELA, TNIP2
